UBA3: innate immunity interactions
Curated in InnateDB. Organism: Homo sapiens.

UBA3 interacts with NEDD8 (physical association). affinity chromatography technology, PMID 16620772; affinity chromatography technology, PMID 21145461; affinity chromatography technology, PMID 16503656; anti tag coimmunoprecipitation, epithelial cell, embryonic kidney cell line, PMID 21145461; affinity chromatography technology, PMID 24654937
ZBTB44 interacts with UBA3 (physical association). anti bait coimmunoprecipitation, epithelial cell, embryonic kidney cell line, PMID 26186194